# Laninamivir
KEGG compound C21557

Properties:
- Formula: C13H22N4O7
- Exact mass: 346.1488
- Mol weight: 346.34

Classification:
- Prodrugs [br08324.html]

Comment:
- Same as: D09410

Cross-references:
- CAS: 203120-17-6
- PubChem: 336445195
- ChEBI: 177801
- PDB-CCD: LNV[PDBj]
